A biosynthetic gene cluster
Organism: Trinickia caryophylli (NCBI taxon 28094)
Biosynthetic class: NRPS, Type I
Locus: VJZF01000001.1, positions 930564-971769
Annotation: completeness unknown, quality questionable.

Genes, in cluster order
- fhuB (FNF07_04255, TRX17522.1): Fe(3+)-hydroxamate ABC transporter permease FhuB. predicted role: transport
- FNF07_04260 (TRX20192.1): ABC transporter substrate-binding protein. predicted role: transport
- FNF07_04265 (TRX20193.1): TonB-dependent siderophore receptor. predicted role: transport
- FNF07_04270 (TRX17523.1): non-ribosomal peptide synthetase. predicted role: biosynthetic; domain order Condensation_LCL - AMP-binding - PCP - Epimerization - TIGR01720 - Thioesterase
- FNF07_04275 (TRX17524.1): amino acid adenylation domain-containing protein. predicted role: biosynthetic; domain order AMP-binding - PCP - Condensation_DCL - AMP-binding - PCP - Condensation_LCL - AMP-binding - PCP - Condensation_DCL - AMP-binding - PCP - Epimerization - TIGR01720 - Condensation_DCL - AMP-binding - PCP
- FNF07_04280: amino acid adenylation domain-containing protein. predicted role: biosynthetic, additional; domains AMP-binding
- FNF07_04285 (TRX17525.1): AMP-binding protein. predicted role: biosynthetic; domain order CAL_domain - PCP - Condensation_LCL
- FNF07_04290: ATP-binding cassette domain-containing protein. predicted role: transport
- FNF07_04295 (TRX17526.1): cyclic peptide export ABC transporter. predicted role: transport
- FNF07_04300 (TRX20194.1): YqcI/YcgG family protein. predicted role: biosynthetic; domains GrbE
- FNF07_04305 (TRX17527.1): peptide synthetase. predicted role: biosynthetic; domains GrbD
- FNF07_04310 (TRX17528.1): TauD/TfdA family dioxygenase. predicted role: biosynthetic; domain order TauD
- FNF07_04315 (TRX17529.1): thioesterase. predicted role: biosynthetic, additional; domain order Thioesterase
- FNF07_04320 (TRX17530.1): MbtH family NRPS accessory protein. predicted role: biosynthetic, additional
- fdhA (FNF07_04325, TRX17531.1): formaldehyde dehydrogenase, glutathione-independent. predicted role: biosynthetic, additional; domains ADH_N, ADH_zinc_N; EC 1.2.1.46

Assembly line
Modules named Unk have no recorded position, so they may be out of order or listed twice.
Module Unk01 on FNF07_04275 (NRPS type1): adenylation selecting 3R-hydroxyaspartic acid [Structure-based inference [PMID 31605027]]
Module Unk02 on FNF07_04275 (NRPS type1): adenylation selecting threonine [Structure-based inference [PMID 31605027]]
Module Unk03 on FNF07_04275 (NRPS type1): adenylation selecting threonine [Structure-based inference [PMID 31605027]]
Module Unk04 on FNF07_04275 (NRPS type1): adenylation selecting N5-nitroso-N5-hydroxyornithine [Structure-based inference [PMID 31605027]]
Module Unk05 on FNF07_04275 (NRPS type1): adenylation selecting glycine [Structure-based inference [PMID 31605027]]
Module Unk06 on FNF07_04270 (NRPS type1): adenylation selecting N5-nitroso-N5-hydroxyornithine [Structure-based inference [PMID 31605027]]

References: PMID 31605027

This cluster makes trinickiabactin (MIBiG BGC0002329).

Compounds
- trinickiabactin: SMILES CCCCCCCC(=O)N[C@H]([C@H](C(=O)O)O)C(=O)N[C@@H]([C@@H](C)O)C(=O)N[C@H]([C@@H](C)O)C(=O)N[C@H](CCC[N+](=NO)[O-])C(=O)NCC(=O)N[C@H](CCC[N+](=NO)[O-])C(=O)O; database ids npatlas:NPA024966